NCF4 (Homo sapiens): relations recorded in Comparative Toxicogenomics Database
Gene-to-gene relations here were derived automatically, often by joining two papers through a shared chemical. They need not mean that one gene acts on the other.

NCF4 has its expression controlled by AHR [PMID 31251971].
NCF4 is affected by 1,1,1-Trichloro-2-(o-chlorophenyl)-2-(p-chlorophenyl)ethane [PMID 35122929]; 2,2',4,4',5,5'-hexachlorobiphenyl [PMID 30821169]; 2,3',4,4',5-Pentachlorobiphenyl [PMID 30821169, 31251971]; 3,3',4,4',5-pentachlorobiphenyl [PMID 30821169]; CGP 52608 [PMID 28238834]; DDE [PMID 25386960]; all-trans-retinoic acid [PMID 33167477]; benzo[a]pyrene [PMID 22316170, 27901495]; benzo[e]pyrene [PMID 30157460]; bisphenol A [PMID 31601247]; bortezomib [PMID 20977926]; cadmium atom [PMID 35301059]; cadmium dichloride [PMID 21195169]; chromium(6+) [PMID 21742780]; diuron [PMID 35967413]; ethyl methanesulfonate [PMID 23649840]; fulvestrant [PMID 31601247]; methapyrilene [PMID 30157460]; methotrexate [PMID 17400583, 21678067]; nickel atom [PMID 24768652, 25583101]; ozone [PMID 23033980, 35430440]; paraquat [PMID 34097952]; quercetin [PMID 35122929]; sodium dichromate [PMID 17685462]; valproic acid [PMID 29154799].
NCF4 is in a complex with RORA.